Target: NCAPH2
Organism: Homo sapiens
Identifier: Q6IBW4
Protein name: Condensin-2 complex subunit H2

Regulation collected from pathway and interaction resources:
- PLK1 (Serine/threonine-protein kinase PLK1) activates NCAPH2 [KEGG-MEDICUS, PhosphoSite, REACH, RLIMS-P, SIGNOR, Sparser; PMID 28717250, 29467813]
- ATM (Serine-protein kinase ATM) acts on NCAPH2 [SPIKE; PMID 17525332]
- ATR (Serine/threonine-protein kinase ATR) acts on NCAPH2 [SPIKE; PMID 18077418]
- TTK (Dual specificity protein kinase TTK) acts on NCAPH2 [PhosphoSite, REACH, Sparser; PMID 24934155]
- Phosphorylation at Ser288 by PLK1 [PhosphoSite, REACH, RLIMS-P, SIGNOR, Sparser; PMID 28717250, 29467813]
- Phosphorylation at Ser492 by TTK [PhosphoSite, REACH, Sparser; PMID 24934155]
- Binding partners, no direction known: NCAPD3 [HINT, IntAct, SPIKE; PMID 17268547, 26496610, 33961781]; NCAPG2 [HINT, IntAct, SPIKE; PMID 17268547, 33961781]; SMC2 [HINT, IntAct, SPIKE; PMID 17268547, 33961781, 35271311]; SMC4 [HINT, IntAct, SPIKE; PMID 17268547, 33961781]

Intercellular roles and location: intracellular